CXCL14 facilitates the growth and metastasis of ovarian carcinoma cells via activation of the Wnt/Beta-catenin signaling pathway
CXCL14 facilitates the growth and metastasis of ovarian carcinoma cells via activation of the Wnt/β-catenin signaling pathway. Li-Na Gao, et al. J Ovarian Res. 2021;14:159. PMC8596933, F6

Schematic diagram of the regulatory mechanism of the CXCL14/Wnt/β-catenin signaling axis in promoting ovarian cancer cells migration, invasion and EMT

Possible Homo sapiens genes, matched automatically to the figure's text: CXCL14, CTNNB1, AXIN2
